A KEGG ortholog group

Functional classification:
KEGG Orthology (KO) > Not Included in Pathway or Brite > Unclassified: signaling and cellular processes > Signaling proteins

Name of this ortholog: circadian clock protein KaiC
KEGG ortholog K08482
Symbol: kaiC

Genes in model organisms:
Synechocystis sp. PCC 6803: sll1595, slr0758, slr1942

Cross-references:
COG: COG0467

References:
Ishiura M et al. Expression of a gene cluster kaiABC as a circadian feedback process in cyanobacteria. Science 281:1519-23 (1998) PMID:9727980 [Synechocystis]
